Fur family transcriptional regulator, zinc uptake regulator
KEGG ortholog K02076
Symbol: zurR, zur

[Functional classification]
- KEGG Orthology (KO) > Brite Hierarchies > Protein families: genetic information processing > Transcription factors
- Transcription factors > Prokaryotic type > Helix-turn-helix > Fur family

[Genes in model organisms]
- Bacillus subtilis subsp. subtilis 168: zur

[Cross-references]
- COG: COG0735

[References]
- Nanamiya H et al. Zinc is a key factor in controlling alternation of two types of L31 protein in the Bacillus subtilis ribosome. Mol Microbiol 52:273-83 (2004) doi:10.1111/j.1365-2958.2003.03972.x
